Automatic matches of the figure's words to Homo sapiens gene names (unchecked): EGFR, PTEN, PDK1, MTOR, TSC2, TSC1, RELA, IKBKG, IKBKB, CHUK, NFKBIA, MDM2, TP53, STAT3
Automatic matches of the figure's words to Mus musculus gene names (unchecked): Egfr, Pten, Pdk1, Mtor, Tsc2, Tsc1, Rela, Ikbkg, Ikbkb, Chuk, Nfkbia, Mdm2, Stat3

Caption: a Graphical summary of the pathways from which the five most commonly cited CSNK2 targets across all cancers were identified in this review: AKT, PTEN, RELA (NFkB), TP53 and STAT3. Red dotted arrows indicate negative regulation. Blue arrows indicate all other interactions. b The four most common biological phenotypes associated with CSNK2 in cancer, categorised by cancer hallmark [] were: apoptosis (A), proliferation (P), cell cycle control (C) and invasion/metastasis (I). These four phenotypes were paired to the pathways from a if the pathway was an established regulator of this biological behaviour.
Paper: CSNK2 in cancer: pathophysiology and translational applications. Scott W. Strum, et al. Br J Cancer. 2022 Apr 1;126(7):994-1003. PMC8980014, F1
Pathway figure: CSNK2 phosphotargets, associated pathways, and CSNK2-regulated phenotypes identified in this review
